L-lysine biosynthesis via DAP pathway in Listeria welshimeri serovar 6b (strain ATCC 35897 / DSM 20650 / CCUG 15529 / CIP 8149 / NCTC 11857 / SLCC 5334 / V8)

Class: Amino-acid biosynthesis

Sub-pathway: (S)-tetrahydrodipicolinate from L-aspartate
Step 3 of 4: 4-hydroxy-tetrahydrodipicolinate synthase, gene dapA (lwe1452), UniProt A0AIN8, EC 4.3.3.7
  L-aspartate 4-semialdehyde + pyruvate = (2S,4S)-4-hydroxy-2,3,4,5-tetrahydrodipicolinate + H2O + H(+) [RHEA:34171]
  Location: Cytoplasm
  Function: Catalyzes the condensation of (S)-aspartate-beta-semialdehyde [(S)-ASA] and pyruvate to 4-hydroxy-tetrahydrodipicolinate (HTPA).
  Evidence for the pathway: by sequence model
Step 4 of 4: 4-hydroxy-tetrahydrodipicolinate reductase, gene dapB (lwe1926), UniProt A0AK12, EC 1.17.1.8
  (S)-2,3,4,5-tetrahydrodipicolinate + NAD(+) + H2O = (2S,4S)-4-hydroxy-2,3,4,5-tetrahydrodipicolinate + NADH + H(+) [RHEA:35323]
  (S)-2,3,4,5-tetrahydrodipicolinate + NADP(+) + H2O = (2S,4S)-4-hydroxy-2,3,4,5-tetrahydrodipicolinate + NADPH + H(+) [RHEA:35331]
  Location: Cytoplasm
  Function: Catalyzes the conversion of 4-hydroxy-tetrahydrodipicolinate (HTPA) to tetrahydrodipicolinate.
  Evidence for the pathway: by sequence model

Sub-pathway: LL-2,6-diaminopimelate from (S)-tetrahydrodipicolinate (acetylase route)
Step 1 of 3: 2,3,4,5-tetrahydropyridine-2,6-dicarboxylate N-acetyltransferase, gene dapH (lwe0995), UniProt A0AHD1, EC 2.3.1.89
  (S)-2,3,4,5-tetrahydrodipicolinate + acetyl-CoA + H2O = L-2-acetamido-6-oxoheptanedioate + CoA [RHEA:13085]
  Evidence for the pathway: by sequence model
Step 3 of 3: N-acetyldiaminopimelate deacetylase, gene lwe0996, UniProt A0AHD2, EC 3.5.1.47
  N-acetyl-(2S,6S)-2,6-diaminopimelate + H2O = (2S,6S)-2,6-diaminopimelate + acetate [RHEA:20405]
  Function: Catalyzes the conversion of N-acetyl-diaminopimelate to diaminopimelate and acetate.
  Evidence for the pathway: by sequence model

Sub-pathway: DL-2,6-diaminopimelate from LL-2,6-diaminopimelate
Step 1 of 1: Diaminopimelate epimerase, gene dapF (lwe2038), UniProt A0AKC4, EC 5.1.1.7
  (2S,6S)-2,6-diaminopimelate = meso-2,6-diaminopimelate [RHEA:15393]
  Location: Cytoplasm
  Evidence for the pathway: by sequence model
